T-box(Cys) regulon
Anoxybacillus flavithermus WK1, RegPrecise 3

Biological process: Amino acid metabolism
Effector: Cys-tRNA
Regulator family: RF00230
Regulog: T-box(Cys) - Bacillales
Regulator type: RNA regulatory element
Size: 2 genes in 1 operons
Method: comparative genomics reconstruction; positions are relative to the first gene's start codon

Regulated operons:
Operon cysE-cysS
  Element: TGAAAGCGTTGATGA... at -245 (score 114.3)
  cysE (Aflv_0083): Serine acetyltransferase (EC 2.3.1.30)
  cysS (Aflv_0084): Cysteinyl-tRNA synthetase (EC 6.1.1.16)
